Reaction: UDP + 1,2-Diacyl-3-beta-D-galactosyl-sn-glycerol (n-C18 2) = UDP-alpha-D-galactose + 1,2-Diacyl-sn-glycerol (dioctadec-9-12-dienoyl, n-C18 2)
Not balanced or not checked.

The same reaction in each source database:
- BiGG: H+ + UDP C9H11N2O12P2 + 1,2-Diacyl-3-beta-D-galactosyl-sn-glycerol (n-C18 2) = UDPgalactose + 1,2-Diacyl-sn-glycerol (dioctadec-9-12-dienoyl, n-C18 2)

Names: UDPgalactose 1,2-diacylglycerol 3-beta-D-galactosyltransferase (n-C18 2)

Source identifiers: BiGG MGDG182_9_12
MetaNetX MNXR101519
